RHEA:36223: a 1-O-(1Z-alkenyl)-2-acyl-sn-glycero-3-phosphoethanolamine + H2O = a 1-O-(1Z-alkenyl)-2-acyl-sn-glycerol + phosphoethanolamine + H(+)

Left side:
- a 1-O-(1Z-alkenyl)-2-acyl-sn-glycero-3-phosphoethanolamine [1-(Z)-alk-1-enyl-2-acyl-sn-glycero-3-phosphoethanolamine zwitterion]: CHEBI:77290; formula C8H14NO7PR2, charge 0; SMILES */C=C\OC[C@H](COP(=O)([O-])OCC[NH3+])OC(*)=O
- H2O [water]: CHEBI:15377; formula H2O, charge 0; SMILES O
Right side:
- a 1-O-(1Z-alkenyl)-2-acyl-sn-glycerol [1-(Z)-alk-1-enyl-2-acyl-sn-glycerol]: CHEBI:77296; formula C6H8O4R2, charge 0; SMILES */C=C\OC[C@H](CO)OC(*)=O
- phosphoethanolamine [O-phosphonatoethanaminium(1−)]: CHEBI:58190; formula C2H7NO4P, charge -1; SMILES [NH3+]CCOP(=O)([O-])[O-]
- H(+) [hydron]: CHEBI:15378; formula H, charge 1; SMILES [H+]
Reaction SMILES (left to right): */C=C\OC[C@H](COP(=O)([O-])OCC[NH3+])OC(*)=O.[H]O[H]>>*/C=C\OC[C@H](CO)OC(*)=O.[NH3+]CCOP(=O)([O-])[O-].[H+]
Status: approved, chemically balanced.
Cross-references: KEGG R07381

Enzymes curated in Swiss-Prot (1 proteins, 1 organisms):
- Listeria monocytogenes serovar 1/2a (strain ATCC BAA-679 / EGD-e): plcB, Phospholipase C (P33378; physiological direction left-to-right; experimental; PMID:8331063)

Literature: PMID:16749141
